# Lysozyme-like protein 1 (gene LYZL1, UniProt A0JNM6, BMDBP00710)

Organism: Bos taurus
Type: enzyme
EC: 3.2.1.17
General function: Involved in lysozyme activity

## Associated metabolites
N-Acetyl-D-glucosamine; Chitin